CHMP6 (chromatin modifying protein 6)
Signalling relations curated in SPIKE. Organism: Homo sapiens.

Interacts with: USP54 [PMID 19302785]; NXN (IP) [PMID 17353931]; RAB17 (Y2H) [PMID 17145710, 17353931]; USP8 [PMID 19302785]